Reaction: (2E,7Z,10Z)-tetradecatrienoyl-CoA (MNXM1094254) + FADH2 (MNXM1105762) = (7Z,10Z)-tetradecadienoyl-CoA (MNXM1094264) + FAD (MNXM1364149)
Not balanced or not checked.

The same reaction in each source database:
- BiGG: Flavin adenine dinucleotide reduced + (2E,7Z,10Z)-tetradecatrienoyl-CoA = Flavin adenine dinucleotide oxidized + (7Z,10Z)-tetradecadienoyl-CoA

Names: Acyl-CoA dehydrogenase (14:2(7Z,10Z))

Source identifiers: BiGG ACOADH142_7Z10Z_m
MetaNetX MNXR154335
